Pathway figure: Dead-end intermediates in the enterobacterial common antigen pathway induce morphological defects in Escherichia coli by competing for undecaprenyl phosphate
Paper: Dead-end intermediates in the enterobacterial common antigen pathway induce morphological defects in Escherichia coli by competing for undecaprenyl phosphate. Matthew A. Jorgenson, et al. Mol Microbiol. ;100(1):1-14. PMC4845916, F7

Caption: The enterobacterial common antigen (ECA), O-antigen, and peptidoglycan (PG) biosynthesis pathways compete for a pool of uridine diphosphate N-acetylglucosamine (UDP-G) and undecaprenyl phosphate (Und-P). E. coli K-12 strains do not normally produce O-antigen because of an insertion in wbbL. Short peptides (circles) are attached to the N-acetylmuramic acid (M) residue. ECA-lipid I is noted in blue. ECA-lipid II and III are noted in purple. PG-lipid I and II are noted in green. Note that the colanic acid synthesis pathway also utilizes Und-P, but this pathway is omitted from the schematic. Other abbreviations: Und-PP-G, undecaprenyl pyrophosphate N-acetylglucosamine.
